UDP-L-Ara4FN (cpd14875) in ModelSEED biochemistry

formula C15H21N3O16P2, charge -2, mass 561.0; SMILES O=CN[C@H]1CO[C@H](OP(=O)([O-])OP(=O)([O-])OC[C@H]2O[C@@H](n3ccc(=O)[nH]c3=O)[C@H](O)[C@@H]2O)[C@H](O)[C@H]1O; InChIKey QGYFHZBDXXNYAX-RTXATJJPSA-L

Synonyms: UDP-4-deoxy-4-formamido-beta-L-arabinopyranose; UDP-4-deoxy-4-formamido-beta-L-arabinose; UDP-L-Ara4-Formyl-N; UDP-beta-(4-deoxy-4-formamido-L-arabinose); UDP-beta-L-Ara4FN; Uridine 5'-diphospho-beta-(4-deoxy-4-formamido-L-arabinose); uridine 5''-diphospho-{beta}-4-deoxy-4-formamido-L-arabinose; uridine 5'-[3-(4-deoxy-4-formamido-beta-L-arabinopyranosyl) diphosphate]

KEGG C16154; MetaCyc UDP-L-ARA4-FORMYL-N; ChEBI 58709; BiGG udpLa4fn

Formed in:
- 10-Formyltetrahydrofolate + UDP-L-Ara4N <=> H+ + Tetrahydrofolate + UDP-L-Ara4FN (rxn07475, EC 2.1.2.13)
- UDP-L-Ara4N + FORMYL-THF-GLU-N <=> H+ + UDP-L-Ara4FN + THF-GLU-N (rxn41405, EC 2.1.2.13)
Consumed in:
- Undecaprenylphosphate + UDP-L-Ara4FN <=> UDP + Undecaprenyl phosphate alpha-L-Ara4FN (rxn07476, EC 2.4.2.-, 2.7.8.30)
- UDP-L-Ara4FN + di-trans,poly-cis-Undecaprenyl phosphate <=> UDP + Undecaprenyl phosphate alpha-L-Ara4FN (rxn26064, EC 2.4.2.53, 2.7.8.30)